20alpha-Hydroxycholesterol (cpd03274) in ModelSEED biochemistry

formula C27H46O2, charge 0, mass 402.0; SMILES CC(C)CCCC(C)(O)[C@H]1CC[C@H]2[C@@H]3CC=C4C[C@@H](O)CC[C@]4(C)[C@H]3CC[C@]12C; InChIKey MCKLJFJEQRYRQT-APGJSSKUSA-N

Synonyms: (20S)-20-hydroxycholesterol; 20-Hydroxycholesterol; 20-hydroxycholesterol

KEGG C05500; MetaCyc 2-HYDROXY-CHOLESTEROL; BiGG 20ahchsterol

Formed in:
- NADPH + O2 + H+ + Cholesterol => H2O + NADP + 20alpha-Hydroxycholesterol (rxn01061, EC 1.14.15.6)
- O2 + H+ + Cholesterol + 2 Reduced adrenodoxin <=> H2O + 20alpha-Hydroxycholesterol + 2 Oxidized adrenodoxin (rxn11557, EC 1.14.15.6)
Consumed in:
- NADPH + O2 + H+ + 20alpha-Hydroxycholesterol => H2O + NADP + 17alpha,20alpha-Dihydroxycholesterol (rxn03320, EC 1.14.99.9)
- NADPH + O2 + H+ + 20alpha-Hydroxycholesterol => H2O + NADP + 20alpha,22beta-Dihydroxycholesterol (rxn03321, EC 1.14.15.6)
- O2 + 2 H+ + 20alpha-Hydroxycholesterol + 2 Reduced adrenodoxin <=> H2O + 20alpha,22beta-Dihydroxycholesterol + 2 Oxidized adrenodoxin (rxn11627, EC 1.14.15.6)